The ortho-Phenylenediamine-bis-Urea Derivative Anion Transporter (oPDA-U) Family (TC 2.B.21)
============================================================

Transporter Classification Database family. Class 2: Electrochemical Potential-driven Transporters; subclass 2.B: Nonribosomally synthesized porters.

Fluorinated ortho-phenylenediamine-bis-urea derivatives have been shown to function as highly effective transmembrane anion antiporters with the most active transporters rivalling the transport efficacy of the natural anion transporter, prodigiosin (2.B.20), for bicarbonate (Karagiannidis et al. 2014; Gale 2011). In fact, ortho-phenylene bisureas provide a successful motif for developing anion receptors. Davis, Sheppard, Gale and co-workers studied derivatives 75a–c and 76a–d (see figure below), exploring different substitution patterns of the central aromatic scaffold (Dias et al. 2018; Li et al. 2019). Employing the halide-sensitive fluorescent dye lucigenin, the anion transport activities of these compounds were explored in POPC/cholesterol LUVs. The effect of pre-incorporating the compound into the membrane or adding it externally was assayed. The most effective carrier in all assays was found to be 75a, bearing a difluorinated central aromatic scaffold. The study of the pre-incorporated compounds also highlighted the importance of deliverability of the compounds in order to attain significant activity. Thus, within the ester appended 76a–d series, compound 76d bearing a lipophilic n-octyl chain increased its transport activity when pre-incorporated in the membrane. Pre-incorporation is not possible in cellular assays, and when these compounds were assayed using Fischer rat thyroid cells expressing the halide sensor YFP-H148Q/I152L (YFP-FRT cells), similar results to those observed in vesicles when added externally were observed. Compound 75a was shown to promote iodide internalisation. This also suggested the opportunity to develop drug delivery methods to explore the potential of the most lipophilic derivatives (Davis et al. 2020).